USP12 (ubiquitin specific peptidase 12)
Signalling relations curated in SPIKE. Organism: Homo sapiens.

- Interacts with: CXXC1 (IP) [PMID 16713569]